Organism: Homo sapiens
Assembly: Hetero 31-mer

Components:
1. precursor messenger RNA (CHEBI:139356), 1 copy
2. SF3B1 (Splicing factor 3B subunit 1, UniProt O75533), 1 copy
3. SNRPB (Small nuclear ribonucleoprotein-associated proteins B and B', UniProt P14678), 2 copies
4. SNRPE (Small nuclear ribonucleoprotein E, UniProt P62304), 2 copies
5. SNRPF (Small nuclear ribonucleoprotein F, UniProt P62306), 2 copies
6. SNRPG (Small nuclear ribonucleoprotein G, UniProt P62308), 2 copies
7. SNRPD1 (Small nuclear ribonucleoprotein Sm D1, UniProt P62314), 2 copies
8. SNRPD2 (Small nuclear ribonucleoprotein Sm D2, UniProt P62316), 2 copies
9. SNRPD3 (Small nuclear ribonucleoprotein Sm D3, UniProt P62318), 2 copies
10. SF3B2 (Splicing factor 3B subunit 2, UniProt Q13435), 1 copy
11. SF3B3 (Splicing factor 3B subunit 3, UniProt Q15393), 1 copy
12. SF3B4 (Splicing factor 3B subunit 4, UniProt Q15427), 1 copy
13. ZRSR2 (U2 small nuclear ribonucleoprotein auxiliary factor 35 kDa subunit-related protein 2, UniProt Q15696), 1 copy
14. SNRNP35 (U11/U12 small nuclear ribonucleoprotein 35 kDa protein, UniProt Q16560), 1 copy
15. SNRNP48 (U11/U12 small nuclear ribonucleoprotein 48 kDa protein, UniProt Q6IEG0), 1 copy
16. PDCD7 (Programmed cell death protein 7, UniProt Q8N8D1), 1 copy
17. ZCRB1 (Zinc finger CCHC-type and RNA-binding motif-containing protein 1, UniProt Q8TBF4), 1 copy
18. RNPC3 (RNA-binding region-containing protein 3, UniProt Q96LT9), 1 copy
19. SNRNP25 (U11/U12 small nuclear ribonucleoprotein 25 kDa protein, UniProt Q9BV90), 1 copy
20. SF3B5 (Splicing factor 3B subunit 5, UniProt Q9BWJ5), 1 copy
21. ZMAT5 (Zinc finger matrin-type protein 5, UniProt Q9UDW3), 1 copy
22. SF3B6 (Splicing factor 3B subunit 6, UniProt Q9Y3B4), 1 copy
23. RNA URS000000A142_9606, 1 copy
24. RNA URS00006ECA78_9606, 1 copy

Evidence: biological system reconstruction evidence based on inference from background scientific knowledge used in manual assertion (ECO:0005547)
References: PMID 28965864, PMID 39809272, PMID 32315467, PMID 38484052, PMID 15780942

Complex: U11/U12 di-small nuclear ribonucleoprotein complex
Complex Portal accession: CPX-26489
Also called: Minor A spliceosomal complex; Minor Pre-spliceosome complex; U11-U12 di-snRNP core complex

U11/U12 di-snRNP minor spliceosome intron recognition complex. The minor spliceosome catalyses the removal of an atypical (U12) class of eukaryotic precursor-mRNA introns. U12 introns constitute roughly 0.5% of all introns, and are recognizable by their non-consensus AT-AC termini as well as a high degree of conservation at the 5' splice site. U12-dependent introns are thought to be evolutionarily ancient but absent in many species including model organisms such as Caenorhabditis elegans and Saccharomyces cerevisiae. The minor spliceosome contains several specific low-abundance snRNPs, including U11 (CPX-26485), U12 (CPX-26487), U4atac, U6atac and the common U5 snRNP also present in the major spliceosome. U12-type intron containing genes are mainly related to information processing functions, including DNA replication and repair, transcription, RNA processing, and translation, but can also be found in genes related to cytoskeletal organization, vesicular transport, and voltage-gated ion channel activity. Several disease-related mutations in RNPC3 implicated in pituitary growth hormone deficiency is suspected to compromise U11/U12 snRNA bridging and/or recruitment of ZMAT5.

Properties: The U11/U12 di-snRNP associates with a U12-type intron forming the minor pre-spliceosome (Minor A complex, this complex), in which the 5' splice site and branch point site are recognized by U11 and U12 snRNA, respectively. The minor A complex associates with the tripartate U4atac/U6atac.U5 snRNP (CPX-26502), generating the fully assembled pre-B spliceosome complex.

Gene Ontology: mRNA splicing, via spliceosome (GO:0000398); U11/U12 snRNP (GO:0034693)